Regulation of glomerular filtration enabled by serpina1 Drer
Organism: Danio rerio
Type: Gene Ontology causal activity model

Activities:
1. activity of serpina1 [mutant phenotype: PMID 41910486]
   is causally upstream of or within regulation of glomerular filtration [mutant phenotype: PMID 41910486]

Gene products: serpina1